SEPTIN6
Type: protein
Organism: Homo sapiens
Identifier: Q14141
Protein name: Septin-6

Targets:
- SEPTIN6 is a component of SEPT6/SEPT2 (complex). PMID 16914550
- SEPTIN6 is a component of SEPT6/SEPT7 (complex). PMID 16914550